Amino-acid degradation: steps and enzymes across species

Class: Amino-acid degradation. Curated in 67 organisms.

Members:
- Gamma-aminobutyraldehyde dehydrogenase (EC 1.2.1.19, 1.2.1.-), 37 proteins: 4-aminobutanal + NAD(+) + H2O = 4-aminobutanoate + NADH + 2 H(+); 5-aminopentanal + NAD(+) + H2O = 5-aminopentanoate + NADH + 2 H(+)
- Glutarate 2-hydroxylase (EC 1.14.11.64), 35 proteins: glutarate + 2-oxoglutarate + O2 = (S)-2-hydroxyglutarate + succinate + CO2
- 2-oxoadipate dehydrogenase complex component E1 (EC 1.2.4.-), 6 proteins: N(6)-[(R)-lipoyl]-L-lysyl-[protein] + 2-oxoadipate + H(+) = N(6)-[(R)-S(8)-glutaryldihydrolipoyl]-L-lysyl-[protein] + CO2
- Serine hydroxymethyltransferase, cytosolic (EC 2.1.2.1), 6 proteins: (6R)-5,10-methylene-5,6,7,8-tetrahydrofolate + glycine + H2O = (6S)-5,6,7,8-tetrahydrofolate + L-serine; L-allo-threonine = acetaldehyde + glycine; L-threonine = acetaldehyde + glycine; (3S)-3-hydroxy-N(6),N(6),N(6)-trimethyl-L-lysine = 4-(trimethylamino)butanal + glycine; L-threo-3-phenylserine = benzaldehyde + glycine; (6R)-5,10-methenyltetrahydrofolate + H2O = (6S)-5-formyl-5,6,7,8-tetrahydrofolate + H(+)
- L-2-hydroxyglutarate dehydrogenase (EC 1.1.5.13), 3 proteins: (S)-2-hydroxyglutarate + a quinone = a quinol + 2-oxoglutarate
- Nicotinamide N-methyltransferase (EC 2.1.1.1), 3 proteins: nicotinamide + S-adenosyl-L-methionine = 1-methylnicotinamide + S-adenosyl-L-homocysteine
- Glutarate-semialdehyde dehydrogenase (EC 1.2.1.-), 2 proteins: 5-oxopentanoate + NADP(+) + H2O = glutarate + NADPH + 2 H(+)
- Aromatic 2-oxoacid reductase (EC 1.1.1.110), 2 proteins: (R)-3-phenyllactate + NAD(+) = 3-phenylpyruvate + NADH + H(+); (2R)-2-hydroxy-3-(4-hydroxyphenyl)propanoate + NAD(+) = 3-(4-hydroxyphenyl)pyruvate + NADH + H(+); 3-(indol-3-yl)lactate + NAD(+) = indole-3-pyruvate + NADH + H(+)
- D-glutamate N-acetyltransferase (EC 2.3.1.312), 2 proteins: D-glutamate + acetyl-CoA = N-acetyl-D-glutamate + CoA + H(+); D-aspartate + acetyl-CoA = N-acetyl-D-aspartate + CoA + H(+); D-glutamine + acetyl-CoA = N-acetyl-D-glutamine + CoA + H(+)
- 2-aminoadipate transaminase (EC 2.6.1.39), 1 protein: L-2-aminoadipate + 2-oxoglutarate = 2-oxoadipate + L-glutamate; 5-aminopentanoate + 2-oxoglutarate = 5-oxopentanoate + L-glutamate
- 2-oxoadipate dioxygenase/decarboxylase (EC 1.13.11.93), 1 protein: 2-oxoadipate + O2 = (R)-2-hydroxyglutarate + CO2
- D-2-hydroxyglutarate dehydrogenase (EC 1.1.99.39), 1 protein: (R)-2-hydroxyglutarate + A = 2-oxoglutarate + AH2
- Succinate-semialdehyde dehydrogenase [NADP(+)] GabD (EC 1.2.1.79, 1.2.1.-), 1 protein: succinate semialdehyde + NADP(+) + H2O = succinate + NADPH + 2 H(+); 5-oxopentanoate + NADP(+) + H2O = glutarate + NADPH + 2 H(+)
- 4-aminobutyrate aminotransferase GabT (EC 2.6.1.19, 2.6.1.48), 1 protein: 4-aminobutanoate + 2-oxoglutarate = succinate semialdehyde + L-glutamate; 5-aminopentanoate + 2-oxoglutarate = 5-oxopentanoate + L-glutamate
- Putrescine aminotransferase (EC 2.6.1.82, 2.6.1.29), 1 protein: an alkane-alpha,omega-diamine + 2-oxoglutarate = an omega-aminoaldehyde + L-glutamate; putrescine + 2-oxoglutarate = 1-pyrroline + L-glutamate + H2O; cadaverine + 2-oxoglutarate = 5-aminopentanal + L-glutamate
- 3-(aryl)acrylate reductase (EC 1.3.8.15), 1 protein: 3-phenylpropanoate + oxidized [electron-transfer flavoprotein] + H(+) = (E)-cinnamate + reduced [electron-transfer flavoprotein]; phloretate + oxidized [electron-transfer flavoprotein] + H(+) = (E)-4-coumarate + reduced [electron-transfer flavoprotein]; indole-3-propanoate + oxidized [electron-transfer flavoprotein] + H(+) = (E)-3-(indol-3-yl)acrylate + reduced [electron-transfer flavoprotein]
- NAD-dependent L-serine dehydrogenase (EC 1.1.1.387), 1 protein: L-serine + NAD(+) = aminoacetaldehyde + CO2 + NADH; L-serine + NAD(+) = 2-aminomalonate semialdehyde + NADH + H(+)
- N-acetyl-D-glutamate racemase (EC 5.1.1.25), 1 protein: N-acetyl-D-glutamate = N-acetyl-L-glutamate
- 2-oxoadipate dioxygenase/decarboxylase, chloroplastic (EC 1.13.11.93), 1 protein: 2-oxoadipate + O2 = (R)-2-hydroxyglutarate + CO2
- 2-oxoadipate dioxygenase/decarboxylase, chloroplastic/amyloplastic (EC 1.13.11.93), 1 protein: 2-oxoadipate + O2 = (R)-2-hydroxyglutarate + CO2
- Indoleacetate decarboxylase (EC 4.1.1.115), 1 protein: (indol-3-yl)acetate + H(+) = skatole + CO2
- Alpha-ketoglutaric semialdehyde dehydrogenase 3 (EC 1.2.1.26), 1 protein: 2,5-dioxopentanoate + NADP(+) + H2O = 2-oxoglutarate + NADPH + 2 H(+); 2,5-dioxopentanoate + NAD(+) + H2O = 2-oxoglutarate + NADH + 2 H(+)
- Trans-3-hydroxy-L-proline dehydratase (EC 4.2.1.77), 1 protein: trans-3-hydroxy-L-proline = 1-pyrroline-2-carboxylate + H2O
- Delta(1)-pyrroline-2-carboxylate/Delta(1)-piperideine-2-carboxylate reductase (EC 1.5.1.1), 1 protein: L-pipecolate + NAD(+) = Delta(1)-piperideine-2-carboxylate + NADH + H(+); L-pipecolate + NADP(+) = Delta(1)-piperideine-2-carboxylate + NADPH + H(+); L-proline + NAD(+) = 1-pyrroline-2-carboxylate + NADH + H(+); L-proline + NADP(+) = 1-pyrroline-2-carboxylate + NADPH + H(+)
- Succinate--glutarate CoA-transferase (EC 2.8.3.-), 1 protein: succinyl-CoA + glutarate = glutaryl-CoA + succinate
